# pimeloyl-CoA dehydrogenase large subunit
KEGG ortholog K04118
Symbol: pimC
EC: 1.3.1.62

[Reactions catalysed]
* Pimeloyl-CoA + NAD+ <=> 6-Carboxyhex-2-enoyl-CoA + NADH + H+ (R05311)

[Pathways]
* Benzoate degradation (map00362)
* Metabolic pathways (map01100)
* Microbial metabolism in diverse environments (map01120)

[Functional classification]
* Enzymes > 1. Oxidoreductases > 1.3  Acting on the CH-CH group of donors > 1.3.1  With NAD+ or NADP+ as acceptor > 1.3.1.62  pimeloyl-CoA dehydrogenase

[Cross-references]
* COG: COG1960
* GO: 0018515

[References]
* Harrison FH and Harwood CS. The pimFABCDE operon from Rhodopseudomonas palustris mediates dicarboxylic acid degradation and participates in anaerobic benzoate degradation. Microbiology (Reading) 151:727-736 (2005) doi:10.1099/mic.0.27731-0
